hexadecanoyl-acp (cpd11476) in ModelSEED biochemistry

formula C27H51N2O8PRS, charge -2, mass 595.0; SMILES *SC(=O)CCCCCCCCCCCCCCC

Synonyms: Hexadecanoyl-[acp]; Hexadecanoyl-[acyl-carrier protein]; hexadecanoyl-[ACP]

KEGG C05764; BiGG palmACP

Formed in:
- 14 NADPH + 14 H+ + 7 Malonyl-acyl-carrierprotein- + Acyl-[acyl-carrier protein] <=> 7 H2O + 14 NADP + 7 CO2 + hexadecanoyl-acp + 7 ACP (rxn11306)
- hexadecanoyl-acp [inside] <=> hexadecanoyl-acp [outside] (rxn13157)
- ACP + (hexadecanoyl)adenylate <=> AMP + 2 H+ + hexadecanoyl-acp (rxn55501)
- ATP + Palmitate + ACP <=> PPi + AMP + H+ + hexadecanoyl-acp (rxn55502)
Consumed in:
- NAD + hexadecanoyl-acp <=> NADH + H+ + (2E)-Hexadecenoyl-[acp] (rxn05328, EC 1.3.1.9, 2.3.1.86)
- NADP + hexadecanoyl-acp <=> NADPH + H+ + (2E)-Hexadecenoyl-[acp] (rxn05354, EC 1.3.1.10, 2.3.1.85)
- CoA + H+ + hexadecanoyl-acp <=> Palmitoyl-CoA + ACP (rxn05458)
- hexadecanoyl-acp + Malonyl-acyl-carrierprotein- <=> CO2 + ACP + 3-Oxooctodecanoyl-ACP (rxn05460, EC 2.3.1.0)
- H2O + hexadecanoyl-acp <=> Palmitate + ACP (rxn06033, EC 2.3.1.85, 3.1.2.14)
- H+ + hexadecanoyl-acp + Malonyl-acyl-carrierprotein- <=> CO2 + ACP + 3-Oxostearoyl-[acp] (rxn07576, EC 2.3.1.-, 2.3.1.179)
- Glycerol-3-phosphate + 0.0913 Myristoyl-ACP + 0.2941 hexadecanoyl-acp + 0.4359 Octadecenoyl-ACP + 0.0116 Stearoyl-[acyl-carrier protein] + 0.0061 tetradecenoyl-[acyl-carrier protein] + 0.027 hexadecenoyl-[acyl-carrier protein] + 0.1341 11,12-methylene-octadecanoyl-[acyl-carrier protein] <=> ACP + acylglycerol 3-phosphate (rxn11352)
- Glycerol-3-phosphate + 0.1825 Myristoyl-ACP + 0.5883 hexadecanoyl-acp + 0.8718 Octadecenoyl-ACP + 0.0231 Stearoyl-[acyl-carrier protein] + 0.0121 tetradecenoyl-[acyl-carrier protein] + 0.0539 hexadecenoyl-[acyl-carrier protein] + 0.2682 11,12-methylene-octadecanoyl-[acyl-carrier protein] <=> 1,2-diacyl-sn-glycerol 3-phosphate + 2 ACP (rxn11353)
- O2 + hexadecanoyl-acp + AH2 <=> H2O + A + hexadecenoyl-[acyl-carrier protein] (rxn11698, EC 1.14.19.2)
- O2 + hexadecanoyl-acp + AH2 <=> 2 H2O + A + hexadecenoyl-[acyl-carrier protein] (rxn12017, EC 1.14.19.2)
- 0.62 Dodecanoyl-ACP + 0.18 hexadecanoyl-acp + 0.1 octadenoyl-acp + 0.1 cis-octadec-9-enoyl-acp <=> generic acyl-acp for lipopolysaccharides (rxn12331)
- 0.1 hexadecanoyl-acp + 0.2 cis-hexadec-7-enoyl-acp + 0.1 octadenoyl-acp + 0.6 cis-octadec-9-enoyl-acp <=> generic acyl-acp for phospholipids (rxn12338)
- 0.022 Myristoyl-ACP + 0.717 hexadecanoyl-acp + 0.052 cis-hexadec-7-enoyl-acp + 0.06 octadenoyl-acp + 0.149 cis-octadec-9-enoyl-acp <=> generic acyl-acp for triacylglycerols (rxn12342)
- H+ + Glycerol-3-phosphate + hexadecanoyl-acp <=> 1-Palmitoylglycerol 3-phosphate + ACP (rxn49929)
- O2 + 2 H+ + hexadecanoyl-acp + 2 reduced [2Fe-2S]-[ferredoxin] <=> 2 H2O + 2 oxidized [2Fe-2S]-[ferredoxin] + (4Z)-hexadecenoyl-[ACP] (rxn50747)
- O2 + 2 H+ + hexadecanoyl-acp + 2 reduced [2Fe-2S]-[ferredoxin] <=> 2 H2O + 2 oxidized [2Fe-2S]-[ferredoxin] + (6Z)-hexadecenoyl-[ACP] (rxn52279)
- 2 NADPH + 3 H+ + hexadecanoyl-acp <=> 2 NADP + Hexadecanol + ACP (rxn53684)
- Phosphate + H+ + hexadecanoyl-acp <=> ACP + palmitoyl phosphate (rxn53798)
- H+ + 1-Palmitoylglycerol 3-phosphate + hexadecanoyl-acp <=> ACP + dipalmitoyl phosphatidate (rxn53800)
- hexadecanoyl-acp + L-lysyl-[protein] <=> H+ + ACP + N(6)-hexadecanoyl-L-lysyl-[protein] (rxn56959)